Variant: IGF1R mutation
KEGG variant 3480v2, Homo sapiens
Type: Loss of function
Gene: IGF1R  insulin-like growth factor 1 receptor isoform 1 precursor

Variations:
mutations; OmimVar: 147370

Networks:
GHRH-GH-IGF signaling (nt06324)

Diseases:
Growth delay due to insulin-like growth factor I resistance (H01274)

References:
Savage MO et al. Genetic Defects in the Growth Hormone-IGF-I Axis Causing Growth Hormone Insensitivity and Impaired Linear Growth. Front Endocrinol (Lausanne) 2:95 (2011) PMID:22654835
Solomon-Zemler R et al. A novel heterozygous IGF-1 receptor mutation associated with hypoglycemia. Endocr Connect 6:395-403 (2017) PMID:28649085
